Organism: Homo sapiens
Category: Metabolite Pathway / Drug Action

Summary:
Olmesartan (also named Benicar or Olmetec) is an active metabolite of angiotensin II receptor blockers (ARBs) pro drug, olmesartan medoxomil. Olmesartan medoxomi converts to olmesartan rapidly in gastrointestinal tract during absorption. Olmesartan competes with angiotensin II to bind type-1 angiotensin II receptor (AT1) in many tissues (e.g. vascular smooth muscle, the adrenal glands, etc.) to prevent increasing sodium, water reabsorption and peripheral resistance (that will lead to increasing blood pressure) via aldosterone secretion that is caused by angiotensin II. Therefore, action of olmesartan binding to AT1 will result in decreasing blood pressure. For more information on the effects of aldosterone on electrolyte and water excretion, refer to the description of the \spironolactone\:http://pathman.smpdb.ca/pathways/SMP00134/pathway or \triamterene\:http://pathman.smpdb.ca/pathways/SMP00132/pathway pathway, which describes the mechanism of direct aldosterone antagonists. Olmesartan is an effective agent for reducing blood pressure and may be used to treat essential hypertension and heart failure.

Reactions:
1. Transport: Angiotensin-converting enzyme (ACE) => Angiotensin-converting enzyme (ACE)
2. Transport: Angiotensinogen (AGT) => Angiotensinogen (AGT)
3. Angiotensinogen (AGT) => Unknown + Angiotensin I; catalyst: Renin (REN); EC 3.4.23.15
4. Angiotensin I => Angiotensin II; catalyst: Angiotensin-converting enzyme (ACE)
5. Transport: Renin (REN) => Renin (REN)

Regulation:
Inhibition (-): Type-1 angiotensin II receptor (AGTR1) [Cell Membrane]; Olmesartan inhibition of Type-1 angiotensin II receptor; Olmesartan [Cell Membrane]
Angiotensin II activates (+) [Gαq:Guanosine diphosphate:Gβγ:Type-1 angiotensin II receptor]

Linked pathways:
Olmesartan inhibition of Type-1 angiotensin II receptor

Proteins:
Gβ (GNB1, P62873); Angiotensinogen (AGT, P01019); Angiotensin-converting enzyme (ACE, P12821); Renin (REN, P00797); Guanine nucleotide-binding protein G(q) subunit alpha (GNAQ, P50148); Gγ (GNG2, P59768); Type-1 angiotensin II receptor (AGTR1, P30556)

Metabolites:
Angiotensin I; Angiotensin II; Guanosine diphosphate; Olmesartan

References:
PMID 16183779, PMID 1378723, PMID 1543512, PMID 1567413, PMID 19078957, PMID 22307269, PMID 8825633, PMID 27108799, PMID 3095147, PMID 16710414, PMID 10833460

Pathway: Olmesartan Action Pathway (SMP0000163, PW000283)